MNXR119503: reaction in the MetaNetX namespace

Reaction: 2,2-dihydroxyspirilloxanthin (MNXM147703) = 2-oxospirilloxanthin (MNXM5487) + H2O (WATER)
Mass and charge balanced.

The same reaction in each source database:
- MetaCyc RXN-15628: 2,2-dihydroxyspirilloxanthin => 2-oxospirilloxanthin + H2O
- Rhea 49348: 2,2-dihydroxyspirilloxanthin = 2-oxospirilloxanthin + H2O
- ModelSEED rxn42965: 2,2-dihydroxyspirilloxanthin = H2O + 2-Ketospirilloxanthin
